Pathway figure: Paediatric obesity: a systematic review and pathway mapping of metabolic alterations underlying early disease processes
Paper: Paediatric obesity: a systematic review and pathway mapping of metabolic alterations underlying early disease processes. Margot De Spiegeleer, et al. Mol Med. 2021;27:145. PMC8571978, F2

Caption: Visualisation of alterations in lipid metabolism. Overview of altered lipid metabolism and visualisation of its complex interplay resulting in a sustained oxidative environment and low-grade inflammation. Also, physiological consequences are depicted including increased intestinal permeability (linked to dysbiosis), fat mass expansion (enlarged adipocytes with rigid cell membranes) and accelerated atherosclerotic processes implied in comorbidities of obesity. Black arrows indicate reactions and movement directions, whilst red and blue arrows respectively indicate a down- and upregulation of metabolites and enzymes. Created with www.BioRender.com. CLA, conjugated linoleic acid; SCFAs, short-chain fatty acids; TMAO, trimethylamine-N-oxide; LA, linoleic acid; 9/13-oxo-ODE, 9/13-oxooctadecadienoic acid; D6D, delta-6-desaturase; D5D, delta-5-desaturase; DGLA, dihomo-gamma-linoleic acid; COX, cyclooxygenase; EPA, eicosapentanoic acid; AAc, arachidonic acid; DHA, docosahexanoic acid; PGs, prostaglandins; TXAs, thromboxane; LTs, leukotriene; NEFAs, non-esterified fatty acids; ROS, reactive oxygen species; OXPHOS, oxidative phosphorylation; PI3K, phosphatidylinositol 3-kinase; IR, insulin receptor substrate; IR, insulin receptor; Chol, cholesterol; SL, sphingolipid; GPL, glycerophospholipid; BCAA, branched-chain amino acid; PC, phosphatidylcholine; CE, cholesterol ester; HDL, high-density lipoprotein; LCAT, lecithin-cholesterol acyltransferase; LDL, low-density lipoprotein; oxLDL, oxidised low-density lipoprotein
